Organism: Eubacterium rectale ATCC 33656
Source: RegPrecise 3
Regulator type: Transcription factor
Size: 1 genes in 1 operons
Method: comparative genomics reconstruction; positions are relative to the first gene's start codon

Regulated operons:
- pdxU. Site: AACTGGATA-(15)-AATTGGATA-(8)-ATGCCACAT at -170 (score 10.6). Genes: pdxU (EUBREC_0262): Substrate-specific component PdxU of predicted pyridoxin-related ECF transporter.

Regulon: PdxR regulon
Biological process: Pyridoxine biosynthesis
Effector: Pyridoxal-5-phosphate
Regulator family: GntR/MocR
Regulator locus tag: EUBREC_2949
Regulog: PdxR - Clostridia-3
